# DNA-repair protein XRCC1
KEGG ortholog K10803
Symbol: XRCC1

[Pathways]
- Base excision repair (map03410)

[Diseases]
- Autosomal recessive spinocerebellar ataxias (H01891)

[Functional classification]
- KEGG Orthology (KO) > Brite Hierarchies > Protein families: genetic information processing > DNA repair and recombination proteins
- DNA repair and recombination proteins > Eukaryotic type > SSBR (single strand breaks repair) > BER (base exicision repair) > Short Patch-BER factors

[Genes in model organisms]
- Homo sapiens (human): XRCC1
- Mus musculus (house mouse): Xrcc1
- Drosophila melanogaster (fruit fly): XRCC1
- Arabidopsis thaliana (thale cress): ATXRCC1
- Rattus norvegicus (rat): Xrcc1
- Danio rerio (zebrafish): xrcc1, xndc1n
- Oryza sativa japonica (Japanese rice): xrcc1

[References]
- Han L et al. X-ray repair cross-complementing protein 1 (XRCC1) deficiency enhances class switch recombination and is permissive for alternative end joining. Proc Natl Acad Sci U S A 109:4604-8 (2012) doi:10.1073/pnas.1120743109
